MNXR177771: RXN0-986.c

Reaction: 2-oxoglutarate (MNXM1368744) + N1-ethyladenine (MNXM13899) + O2 (MNXM735438) = CO2 (MNXM13) + adenine (MNXM168) + succinate (MNXM25) + acetaldehyde (MNXM75)
Mass and charge balanced.
Compounds:
- 2-oxoglutarate (MNXM1368744; chebi:16810), C5H4O5, charge -2, SMILES O=C([O-])CCC(=O)C(=O)[O-]
- N1-ethyladenine (MNXM13899; metacycM:1-ETHYLADENINE), C7H9N5, charge 0, SMILES CCN1C=NC2=NC=NC2=C1N
- O2 (MNXM735438; chebi:15379), O2, charge 0, SMILES O=O
- CO2 (MNXM13; chebi:16526), CO2, charge 0, SMILES O=C=O
- adenine (MNXM168; chebi:16708), C5H5N5, charge 0, SMILES NC1=C2N=CNC2=NC=N1
- succinate (MNXM25; chebi:30031), C4H4O4, charge -2, SMILES O=C([O-])CCC(=O)[O-]
- acetaldehyde (MNXM75; chebi:15343), C2H4O, charge 0, SMILES CC=O
EC numbers: 1.14.11.33 (DNA oxidative demethylase)

The same reaction in each source database:
- ModelSEED rxn26487 (RXN0-986.c): O2 + 2-Oxoglutarate + 1-ethyladenine = CO2 + Succinate + Acetaldehyde + Adenine
